Pathway figure: Regulation and functions of NEDD4 E3 ligases in cardiac disease
Paper: E3 Ubiquitin ligase NEDD4 family‑regulatory network in cardiovascular disease. Ying Zhang, et al. Int J Biol Sci. 2020;16(14):2727-2740. PMC7586430, F2
Possible Homo sapiens genes, matched automatically to the figure's text: EZH2, SMURF2, TGFB1, NEDD4L, WWP2, ITCH, SMAD5, SMAD1, TXNIP, WWP1, CCNA2, CCNB1, YBX1, SMAD7

Caption: The regulation and functions of NEDD4 E3 ligases in cardiac disease. The regulatory pathway of NEDD4 E3 ligases including NEDD4-1, NEDD4L, ITCH, WWP1, WWP2, Smurf1 and Smurf2 in cardiac disease, such as myocardial reperfusion injury, heart development, heart failure, myocardial infarction, diabetic cardiomyopathy, cardiac hypertrophy, myocardial fibrosis, cardiac remodelling, myxomatous mitral disease.
